Organism: Vibrio vulnificus (strain CMCP6)

Sub-pathway: malonyl-CoA from acetyl-CoA
Step 1 of 1: Acetyl-coenzyme A carboxylase carboxyl transferase subunit alpha, gene accA (VV1_1876), UniProt Q8DBE5, EC 2.1.3.15
  N(6)-carboxybiotinyl-L-lysyl-[protein] + acetyl-CoA = N(6)-biotinyl-L-lysyl-[protein] + malonyl-CoA [RHEA:54728]
  Location: Cytoplasm
  Evidence for the pathway: by sequence model
Step 1 of 1: Acetyl-coenzyme A carboxylase carboxyl transferase subunit beta, gene accD (VV1_1993), UniProt Q8DB33, EC 2.1.3.15
  N(6)-carboxybiotinyl-L-lysyl-[protein] + acetyl-CoA = N(6)-biotinyl-L-lysyl-[protein] + malonyl-CoA [RHEA:54728]
  Cofactors: Zn(2+)
  Location: Cytoplasm
  Evidence for the pathway: by sequence model

Pathway: malonyl-CoA biosynthesis (lipid metabolism) in Vibrio vulnificus (strain CMCP6).
